MNXR120881: 3beta-hydroxycholanate 3-dehydrogenase (NADP(+))

Reaction: H(+) + 12alpha-hydroxy-3-oxo-5beta-cholan-24-oate + NADPH = NADP(+) + isodeoxycholate
Mass and charge balanced.
Compounds:
- H(+) (MNXM1; mnx:PROTON), H, charge 1, SMILES [H+]
- 12alpha-hydroxy-3-oxo-5beta-cholan-24-oate (MNXM29311; chebi:87734), C24H37O4, charge -1, SMILES C[C@H](CCC(=O)[O-])[C@H]1CC[C@H]2[C@@H]3CC[C@@H]4CC(=O)CC[C@]4(C)[C@H]3C[C@H](O)[C@]12C
- NADPH (MNXM738702; chebi:57783), C21H26N7O17P3, charge -4, SMILES NC(=O)C1=CN([C@@H]2O[C@H](COP(=O)([O-])OP(=O)([O-])OC[C@H]3O[C@@H](N4C=NC5=C4N=CN=C5N)[C@H](OP(=O)([O-])[O-])[C@@H]3O)[C@@H](O)[C@H]2O)C=CC1
- NADP(+) (MNXM5; chebi:58349), C21H25N7O17P3, charge -3, SMILES NC(=O)C1=CC=C[N+]([C@@H]2O[C@H](COP(=O)([O-])OP(=O)([O-])OC[C@H]3O[C@@H](N4C=NC5=C4N=CN=C5N)[C@H](OP(=O)([O-])[O-])[C@@H]3O)[C@@H](O)[C@H]2O)=C1
- isodeoxycholate (MNXM730407; chebi:87733), C24H39O4, charge -1, SMILES C[C@H](CCC(=O)[O-])[C@H]1CC[C@H]2[C@@H]3CC[C@@H]4C[C@@H](O)CC[C@]4(C)[C@H]3C[C@H](O)[C@]12C
EC numbers: 1.1.1.393 (3beta-hydroxycholanate 3-dehydrogenase (NADP(+)))

The same reaction in each source database:
- MetaCyc RXN-17387: isodeoxycholate + NADP+ <= 3-dehydrodeoxycholate + NADPH + H+
- Rhea 47488: 12alpha-hydroxy-3-oxo-5beta-cholan-24-oate + NADPH + H(+) = isodeoxycholate + NADP(+)
- ModelSEED rxn48035: NADP + 3beta,12alpha-dihydroxy-5beta-cholan-24-oate = NADPH + H+ + 12alpha-hydroxy-3-oxo-5beta-cholan-24-oate
